2-dehydro-3-deoxy-D-pentonate glycolaldehyde-lyase (pyruvate-forming)
KEGG reaction R01782

Equation:
2-Dehydro-3-deoxy-D-xylonate <=> Pyruvate + Glycolaldehyde

Compounds:
  Pyruvate (C00022, C3H4O3)
  Glycolaldehyde (C00266, C2H4O2)
  2-Dehydro-3-deoxy-D-xylonate (C03826, C5H8O5)

Substrate-product pairs:
  Pyruvate / 2-Dehydro-3-deoxy-D-xylonate (RC00307)
  Glycolaldehyde / 2-Dehydro-3-deoxy-D-xylonate (RC00572)

Pathways:
  Pentose and glucuronate interconversions (map00040)
  Metabolic pathways (map01100)

Enzymes:
  2-dehydro-3-deoxy-D-pentonate aldolase (EC 4.1.2.28)

Orthologs:
  2-dehydro-3-deoxy-D-pentonate aldolase (yjhH, yagE, K22397): E. coli yagE, yjhH

Cross-references:
  RHEA: 20612
